SynGO synapse annotation of Marcksl1
Organism: Rattus norvegicus
Type: Gene Ontology causal activity model
Rationale: In subcellular fractionation experiments of rat brain, MacMARCKS was enriched in soluble fractions (S3 and LS2), but also present in most membrane fractions, and in comparison to MARCKS also in the SV fraction (CPG-3) (Fig.5). Antibody: Affinity purified polyclonal antiserum against murine MacMARCKs. No KO-control.. Experimental description: Figure legend Fig. 5: Proteins from rat brain subcellular fractions were fractionated...
Gene products: Marcksl1

Annotated activities:
1. activity of Marcksl1 [PMID 8557647]
   occurs in: synaptic vesicle (part of brain) [PMID 8557647]